One subsystem of OptFlux repository model AraGEM, a genome-scale metabolic model of Arabidopsis thaliana: 2 reactions and 1 gene.

1. Water chanel; See transporter_Family worksheet
   H2O_ext [external] <-> H2O_c [cytosol]
   Genes: PIP1C [AT1G01620]

2. TCP19
   H2O_c [cytosol] <-> H2O_p [plastid]

Subsystem: H2O transport